6-diazo-5-oxo-L-norleucine Nalpha-acetyltranferase
EC 2.3.1.307
Class: Transferases > Acyltransferases > Transferring groups other than aminoacyl groups
Systematic name: acetyl-CoA:6-diazo-5-oxo-L-norleucine Nalpha-acetyltransferase
Also called: azpI (gene name)

Reaction
  acetyl-CoA + 6-diazo-5-oxo-L-norleucine = CoA + N-acetyl-6-diazo-5-oxo-L-norleucine

Reactions in KEGG
  Acetyl-CoA + 6-Diazo-5-oxo-L-norleucine <=> CoA + N-Acetyl-6-diazo-5-oxo-L-norleucine (R12932)

Substrates
  acetyl-CoA; 6-diazo-5-oxo-L-norleucine

Products
  CoA; N-acetyl-6-diazo-5-oxo-L-norleucine

Comment
  The enzyme, characterized from the bacterium Streptacidiphilus griseoplanus, participates in the biosynthesis of the tripeptide alazopeptin.

Orthologs
  6-diazo-5-oxo-L-norleucine Nalpha-acetyltranferase (azpI, K25601)

History
  EC 2.3.1.307 created 2021

References
  Kawai S et al. Complete Biosynthetic Pathway of Alazopeptin, a Tripeptide Consisting of Two Molecules of 6-Diazo-5-oxo-l-norleucine and One Molecule of Alanine. Angew Chem Int Ed Engl 60:10319-10325 (2021) PMID:33624374
